Left side:
- octadecanoyl-CoA [stearoyl-CoA(4−)]: CHEBI:57394; formula C39H66N7O17P3S, charge -4; SMILES CCCCCCCCCCCCCCCCCC(=O)SCCNC(=O)CCNC(=O)[C@H](O)C(C)(C)COP(=O)([O-])OP(=O)([O-])OC[C@H]1O[C@@H](n2cnc3c(N)ncnc32)[C@H](O)[C@@H]1OP(=O)([O-])[O-]
- acetyl-CoA [acetyl-CoA(4−)]: CHEBI:57288; formula C23H34N7O17P3S, charge -4; SMILES CC(=O)SCCNC(=O)CCNC(=O)[C@H](O)C(C)(C)COP(=O)([O-])OP(=O)([O-])OC[C@H]1O[C@@H](n2cnc3c(N)ncnc32)[C@H](O)[C@@H]1OP(=O)([O-])[O-]
Right side:
- 3-oxoeicosanoyl-CoA [3-oxoicosanoyl-CoA(4−)]: CHEBI:65115; formula C41H68N7O18P3S, charge -4; SMILES CCCCCCCCCCCCCCCCCC(=O)CC(=O)SCCNC(=O)CCNC(=O)[C@H](O)C(C)(C)COP(=O)([O-])OP(=O)([O-])OC[C@H]1O[C@@H](n2cnc3c(N)ncnc32)[C@H](O)[C@@H]1OP(=O)([O-])[O-]
- CoA [coenzyme A(4−)]: CHEBI:57287; formula C21H32N7O16P3S, charge -4; SMILES CC(C)(COP(=O)([O-])OP(=O)([O-])OC[C@H]1O[C@@H](n2cnc3c(N)ncnc32)[C@H](O)[C@@H]1OP(=O)([O-])[O-])[C@@H](O)C(=O)NCCC(=O)NCCS
Reaction SMILES (left to right): CCCCCCCCCCCCCCCCCC(=O)SCCNC(=O)CCNC(=O)[C@H](O)C(C)(C)COP(=O)([O-])OP(=O)([O-])OC[C@H]1O[C@@H](N2C=NC3=C2N=CN=C3N)[C@H](O)[C@@H]1OP(=O)([O-])[O-].CC(=O)SCCNC(=O)CCNC(=O)[C@H](O)C(C)(C)COP(=O)([O-])OP(=O)([O-])OC[C@H]1O[C@@H](N2C=NC3=C2N=CN=C3N)[C@H](O)[C@@H]1OP(=O)([O-])[O-]>>CCCCCCCCCCCCCCCCCC(=O)CC(=O)SCCNC(=O)CCNC(=O)[C@H](O)C(C)(C)COP(=O)([O-])OP(=O)([O-])OC[C@H]1O[C@@H](N2C=NC3=C2N=CN=C3N)[C@H](O)[C@@H]1OP(=O)([O-])[O-].CC(C)(COP(=O)([O-])OP(=O)([O-])OC[C@H]1O[C@@H](N2C=NC3=C2N=CN=C3N)[C@H](O)[C@@H]1OP(=O)([O-])[O-])[C@@H](O)C(=O)NCCC(=O)NCCS
Status: approved, chemically balanced.

Enzymes curated in Swiss-Prot (11 proteins, 6 organisms):
- Bos taurus (Bovine): HADHB, Trifunctional enzyme subunit beta, mitochondrial (O46629; physiological direction right-to-left; by similarity)
- Homo sapiens (Human): ACAA1, 3-ketoacyl-CoA thiolase, peroxisomal (P09110; physiological direction right-to-left; curator inference; PMID:2882519); HADHB, Trifunctional enzyme subunit beta, mitochondrial (P55084; physiological direction right-to-left; curator inference; PMID:1550553)
- Macaca fascicularis (Crab-eating macaque) (Cynomolgus monkey): HADHB, Trifunctional enzyme subunit beta, mitochondrial (Q8HXX4; physiological direction right-to-left; by similarity)
- Mus musculus (Mouse): Acaa1b, 3-ketoacyl-CoA thiolase B, peroxisomal (Q8VCH0; physiological direction right-to-left; by similarity); Acaa1a, 3-ketoacyl-CoA thiolase A, peroxisomal (Q921H8; physiological direction right-to-left; by similarity); Hadhb, Trifunctional enzyme subunit beta, mitochondrial (Q99JY0; physiological direction right-to-left; by similarity)
- Pan troglodytes (Chimpanzee): HADHB, Trifunctional enzyme subunit beta, mitochondrial (Q5R1W7; physiological direction right-to-left; by similarity)
- Rattus norvegicus (Rat): Acaa1b, 3-ketoacyl-CoA thiolase B, peroxisomal (P07871; physiological direction right-to-left; curator inference; PMID:2882519); Acaa1a, 3-ketoacyl-CoA thiolase A, peroxisomal (P21775; physiological direction right-to-left; curator inference; PMID:9325339); Hadhb, Trifunctional enzyme subunit beta, mitochondrial (Q60587; physiological direction right-to-left; by similarity)

These participants make up RHEA:78599: octadecanoyl-CoA + acetyl-CoA = 3-oxoeicosanoyl-CoA + CoA
Gene Ontology function: GO:0003988 acetyl-CoA C-acyltransferase activity
Specific form of: a long-chain fatty acyl-CoA + acetyl-CoA = a long-chain 3-oxo-fatty acyl-CoA + CoA (RHEA:78899)
